Organism: Mus musculus
Source: miRTarBase
Content: experimentally tested microRNA to target interactions; genes are those of the organism named

Weak evidence from HITS-CLIP聽, PMID 24038734 (1):
- Hhip (Hedgehog-interacting protein)

microRNA: hsa-miR-6770-5p
